A human disease entry

## Genes
* IGF1R (insulin like growth factor 1 receptor)

## Pathways
* Endocrine resistance (hsa01522)
* Long-term depression (hsa04730)
* Oocyte meiosis (hsa04114)
* Progesterone-mediated oocyte maturation (hsa04914)
* Neuroendocrine signaling pathway of hypothalamus-pituitary axis (hsa04900)

## Networks
* GHRH-GH-IGF signaling (nt06324)

This disease is Growth delay due to insulin-like growth factor I resistance.
KEGG disease H01274
Also called: IGF-I resistance
Category: Endocrine and metabolic disease

Growth delay due to IGF-I resistance (IGF1RES) is characterised by variable prenatal and postnatal growth retardation and elevated serum IGF-I levels. It has been described that the defects in the IGF-IR gene cause postnatal growth failure.

## Classification
* Human diseases in ICD-11 classification > 05 Endocrine, nutritional or metabolic diseases > Endocrine diseases > Disorders of the pituitary hormone system > 5A61  Hypofunction or certain other specified disorders of pituitary gland
* Pathway-based classification of diseases > Endocrine system > nt06324  GHRH-GH-IGF signaling

## Cross-references
* ICD-11: 5A61.0
* MeSH: C564816
* OMIM: 270450

## References
* Abuzzahab MJ et al. IGF-I receptor mutations resulting in intrauterine and postnatal growth retardation. N Engl J Med 349:2211-22 (2003) PMID:14657428 [IGF1R]
* Kawashima Y et al. Mutation at cleavage site of insulin-like growth factor receptor in a short-stature child born with intrauterine growth retardation. J Clin Endocrinol Metab 90:4679-87 (2005) PMID:15928254 [IGF1R]
